Type: protein
Organism: Homo sapiens

Curated causal relations that act on it:
1. AKT (protein family: AKT1, AKT2, AKT3) down-regulates [this protein] by phosphorylation.
  Evidence (PMID 18394876; Homo sapiens): The phosphorylation of the two remaining akt-dependent sites inhibits [this protein] transcriptional activity
2. AKT1 (RAC-alpha serine/threonine-protein kinase) down-regulates [this protein] by phosphorylation.
  Evidence (PMID 18394876; Homo sapiens): The phosphorylation of the two remaining akt-dependent sites inhibits [this protein] transcriptional activity
  Evidence (PMID 21798082; Homo sapiens): Akt inactivates protein degradation by phosphorylating and thus repressing the transcription factors of the foxo family, and stimulates protein synthesis via the mammalian target of rapamycin (mtor) and glycogen synthase kinase 3b (gsk3b).
3. CSNK1A1 (Casein kinase I isoform alpha) down-regulates [this protein] by phosphorylation.
  Evidence (PMID 19188143; Homo sapiens, breast cancer cell, prostate gland cancer cell, leukemia cell, glioblastoma cell): Additionally, ck1, dyrk1a, and cdk2 also phosphorylate foxos at various sites to inhibit foxos activity.
4. DYRK1A (Dual specificity tyrosine-phosphorylation-regulated kinase 1A) down-regulates [this protein] by phosphorylation.
  Evidence (PMID 19188143; Homo sapiens): Additionally, ck1, dyrk1a, and cdk2 also phosphorylate foxos at various sites to inhibit foxos activity
5. NFIA (Nuclear factor 1 A-type) down-regulates the quantity of [this protein] by transcriptional regulation.
  Evidence (PMID 31838646; Mus musculus): By integrating transcriptomic profiling (RNA-seq) of Nfia- and Nfix-deficient GNPs with epigenomic profiling (ChIP-seq against NFIA, NFIB and NFIX, and DNase I hypersensitivity assays), we reveal that these transcription factors share a large set of potential transcriptional targets, suggestive of complementary roles for these NFI family members in promoting neural development
6. NFIB (Nuclear factor 1 B-type) down-regulates the quantity of [this protein] by transcriptional regulation.
  Evidence (PMID 31838646; Mus musculus): By integrating transcriptomic profiling (RNA-seq) of Nfia- and Nfix-deficient GNPs with epigenomic profiling (ChIP-seq against NFIA, NFIB and NFIX, and DNase I hypersensitivity assays), we reveal that these transcription factors share a large set of potential transcriptional targets, suggestive of complementary roles for these NFI family members in promoting neural development
7. NFIX (Nuclear factor 1 X-type) down-regulates the quantity of [this protein] by transcriptional regulation.
  Evidence (PMID 31838646; Mus musculus): By integrating transcriptomic profiling (RNA-seq) of Nfia- and Nfix-deficient GNPs with epigenomic profiling (ChIP-seq against NFIA, NFIB and NFIX, and DNase I hypersensitivity assays), we reveal that these transcription factors share a large set of potential transcriptional targets, suggestive of complementary roles for these NFI family members in promoting neural development

Regulated entity: FOXO6
Identifier: A8MYZ6
Protein name: Forkhead box protein O6